Data on one enzyme class from the literature (BRENDA) (part 3 of 18)
Reaction: Cyclizes part of a (1->4)-alpha-D-glucan chain by formation of a (1->4)-alpha-D-glucosidic bond

Natural substrates and products (continued):
- cyclodextrin glucanotransferases produce a mixture of cyclic alpha-(1,4)-linked oligosaccharides, cyclodextrins, from starch. The enzyme from Paenibacillus sp. strains produce alpha- and beta-cyclodextrins; Paenibacillus sp. [Leemhuis 2010]
- cyclodextrin glucanotransferases produce a mixture of cyclic alpha-(1,4)-linked oligosaccharides, cyclodextrins, from starch. The enzyme from Thermoanaerobacterium thermosulfurigenes produces alpha- and beta-cyclodextrins; Thermoanaerobacterium thermosulfurigenes, Thermoanaerobacterium thermosulfurigenes EM1 [Leemhuis 2010]
- cyclodextrin glucanotransferases produce a mixture of cyclic alpha-(1,4)-linked oligosaccharides, cyclodextrins, from starch. The enzyme from the Bacillus strain G-825-6 produces beta-cyclodextrins and alpha-cyclodextrins; Bacillus sp. (in: Bacteria), Bacillus sp. (in: Bacteria) KC201, Bacillus sp. (in: Bacteria) TS1-1, Bacillus sp. (in: Bacteria) BL-31, Bacillus sp. (in: Bacteria) B1018, Bacillus sp. (in: Bacteria) G1 [Leemhuis 2010]
- cyclodextrin glucanotransferases produce a mixture of cyclic alpha-(1,4)-linked oligosaccharides, cyclodextrins, from starch. The enzyme from the Bacillus strain produces beta-cyclodextrins; Bacillus sp. (in: Bacteria), Bacillus sp. (in: Bacteria) KC201, Bacillus sp. (in: Bacteria) TS1-1, Bacillus sp. (in: Bacteria) BL-31, Bacillus sp. (in: Bacteria) B1018, Bacillus sp. (in: Bacteria) G1 [Leemhuis 2010]
- cyclodextrin glucanotransferases produce a mixture of cyclic alpha-(1,4)-linked oligosaccharides, cyclodextrins, from starch. The enzymes from Bacillus circulans strans produce beta-cyclodextrins, except for strain DF 9R that also produces alpha-cyclodextrins; Niallia circulans [Leemhuis 2010]
- cyclodextrin glucanotransferases produce a mixture of cyclic alpha-(1,4)-linked oligosaccharides, cyclodextrins, from starch. The enzymes from Thermoanaerobacter sp. strains produce alpha- and beta-cyclodextrins; Thermoanaerobacter sp. [Leemhuis 2010]
- isolation of alkaliphilic Bacillus strains and determination of their phylogenetic and phenotypic characteristics, overview; Bacillus sp. (in: Bacteria) [Atanasova 2008]
- the extracelluar enzyme converts starch into non-reducing, cyclic malto-oligosacchrarides called cyclodextrins; Cytobacillus firmus [Savergave 2008]
- alpha-1,4-glucan + glycosyl acceptor -> cyclodextrins; Paenibacillus macerans, Paenibacillus macerans JFB05-01 [Li 2017a]
- potato starch + glycosyl acceptor -> alpha-cyclodextrin + beta-cyclodextrin + gamma-cyclodextrin (worst substrate); uncultured Carboxydocella sp., uncultured Carboxydocella sp. MAT3016 [Ara 2015]
- soluble starch + glycosyl acceptor -> alpha-cyclodextrin + beta-cyclodextrin + gamma-cyclodextrin; uncultured Carboxydocella sp., uncultured Carboxydocella sp. MAT3016 [Ara 2015]
- soluble starch + glycosyl acceptor -> beta-cyclodextrin; Paenibacillus illinoisensis, Paenibacillus illinoisensis ZY-08 [Lee 2013]
- soluble starch + glycosyl acceptor -> cyclodextrins; Bacillus sp. (in: Bacteria), Bacillus sp. (in: Bacteria) A2-5a, Thermoanaerobacter sp. [Rostinawati 2015, Schoeffer 2013]
- soluble starch + glycosyl acceptor -> cyclodextrins (product: alpha-cyclodextrin is the main product); Paenibacillus macerans, Paenibacillus macerans 602-1 [Song 2014]
- soluble starch + glycosyl acceptor -> cyclodextrins (product: beta-cyclodextrin is the main product); Niallia circulans, Niallia circulans STB01 [Huang 2014]
- soluble starch + glycosyl acceptor <=> Schardinger dextrins; Paenibacillus macerans [DePinto 1968, Fujita 1990]
- soluble starch -> beta-cyclodextrin; Priestia flexa, Priestia flexa MSBC 2 [Shwetha 2017]
- starch + glycosyl acceptor -> alpha-cyclodextrin; Paenibacillus macerans [Li 2013]
- starch + glycosyl acceptor -> beta-cyclodextrin; Niallia circulans, Paenibacillus sp., Paenibacillus sp. CGMCC 5316 [Li 2013, Yu 2015]
- starch + glycosyl acceptor -> cyclodextrins; Paenibacillus macerans, Paenibacillus macerans 602-1 [Yue 2013, Wang 2016]
- starch + glycosyl acceptor -> cyclodextrins (product: the main product is alpha-cyclodextrin); Paenibacillus macerans, Paenibacillus macerans 602-1, Bacillus sp. (in: Bacteria), Bacillus sp. (in: Bacteria) 602-1 [Xie 2014, Chen 2015]
- starch -> alpha-cyclodextrin + beta-cyclodextrin + gamma-cyclodextrin; Bacillus sp. (in: Bacteria) [de la Horra 2018]
- wheat starch + glycosyl acceptor -> alpha-cyclodextrin + beta-cyclodextrin + gamma-cyclodextrin (best substrate, the enzyme is preferentially forming alpha- (50%) and beta-cyclodextrin (40%) in the cyclization reaction using wheat starch as substrate); uncultured Carboxydocella sp., uncultured Carboxydocella sp. MAT3016 [Ara 2015]

Substrates and products:
- ATCC 21783 contains 3 types of enzymes, acid, neutral and alcaline; Niallia circulans [Kato 1984]
- Asp372 and Tyr89 at subsite -3 play important roles in cyclodextrin product specificity of CGTase. Comparison of alpha-, beta- and gamma-cyclization specificity of wild-type and mutant enzymes, overview; Paenibacillus macerans [Li 2009a]
- CGTase catalyzes the formation of cyclomaltooligosaccharides, cyclic molecules formed by alpha-(1,4)-linked D-glucopyranosyl units with an apolar central cavity and a hydrophilic outer surface. alpha-, beta-Cyclizing and amylolytic activities withpotato starch as substrate, enzyme structure-function relationship, overview; Niallia circulans, Niallia circulans DF 9R [Costa 2009]
- CGTase produces alpha-, beta-, and gamma-cyclodextrins from soluble starch, overview; Paenibacillus macerans [Son 2008]
- CGTase transfers glycosyl residues from dextrin, maltosides with an alkyl side chain of C4, C8, C12, to the maltosides of butanol, octanol, and lauryl alcohol generating maltosides with 3-4 glucose units, substrate specificity, overview. Product identification with TLC, NMR, and ESI mass spectrometry; Geobacillus stearothermophilus [Zhao 2008]
- CGTases function according to an alpha-retaining double displacement mechanism with a covalent glycosyl-enzyme intermediate. Efficient synthesis of a long carbohydrate chain alkyl glycoside catalyzed by CGTase; Paenibacillus macerans [Svensson 2009]
- CGTases function according to an alpha-retaining double displacement mechanism with a covalent glycosyl-enzyme intermediate. Synthesis of a long carbohydrate chain alkyl glycoside catalyzed by CGTase; Thermoanaerobacter sp. [Svensson 2009]
- D-galactose, D-ribose, D-mannose, D-arabinose and D-fructose do not contribute as glucosyl acceptor; Paenibacillus macerans [Park 1998]
- D-glucuronate is ineffective as acceptor; Alkalihalobacillus alcalophilus, Salimicrobium halophilum, Salimicrobium halophilum BIO-12H BIO-13H, Alkalihalobacillus alcalophilus BA-4229, Alkalihalobacillus alcalophilus B-3103 [Abelyan 2002]
- assay method optimization, the optimum ratio of stevioside to beta-cyclodextrin for optimum transglycosylation is 1:2, overview; Cytobacillus firmus, Cytobacillus firmus 5119 [Jaitak 2009]
- beta-cyclodextrin-forming activity from partially hydrolyzed potato starch with an average degree of polymerization of 50. Disproportionation activity is determined using 4-nitrophenyl-beta-D-maltoheptaoside-4-6-O-ethylidene, i.e. pNPG7, as substrate; Niallia circulans, Niallia circulans 251 [Kelly 2008b]
- cyclization activity forming cyclodextrins from starch; Saccharomyces cerevisiae [Shim 2007]
- cyclization is the predominant activity, followed by hydrolysis and to a lesser extent coupling and disproportionation activities; Haloferax mediterranei [Bautista 2012]
- cyclization with maltodextrin as substrate; Paenibacillus campinasensis, Paenibacillus campinasensis H69-3 [Alves-Prado 2007]
- cyclodextrin glycosyltransferase produces a mixture of alpha-, beta-, and gamma-cyclodextrins from starch; Thermoanaerobacter sp. [Fiedorowicz 2009]
- disaccharides are not substrates, except maltose; Geobacillus stearothermophilus [Tanaka 1991]
- formation of alpha-, beta-, and gamma-cyclodextrins from starch and matotriose; Niallia circulans, Niallia circulans DF 9R [Gaston 2009]
- glucose is no substrate; Niallia circulans, Niallia circulans E 192, Niallia circulans 8 [Bovetto 1992a]
- glycosyl donor specificity for intermolecular transglycosylation of stevioside, overview, cyclization reaction with soluble starch as substrate; Bacillus sp. (in: Bacteria), Bacillus sp. (in: Bacteria) BL-12 [Jung 2007]
- in addition to the intramolecular transglycosylation and cyclization producing beta-cyclodextrins, using maltodextrin and starch as substrates, the CGTase shows disproportionation and coupling activities, intermolecular transglycosylation reactions. The enzyme produces alpha-, beta-, and gamma-cyclodextrins in the ratio of 0.40:1:0.45. Activity with different starch types, overview; Lysinibacillus sphaericus [Moriwaki 2009]
- increasing substrate concentrations (0.5%-20.0%) and glucans containing branching points (alpha-1,6-glycosidic linkages) shift the product pattern to: beta-cyclodextrin > alpha-cyclodextrin > gamma-cyclodextrin; Anaerobranca gottschalkii [Thiemann 2004]
- isomaltose, sucrose, melibiose, phenyl-alpha-D-glucoside, cellobiose and lactose are not acceptors, L-ascorbic acid-2-O-phosphate and, L-ascorbic acid-2-O-sulfate are not substrates; Geobacillus stearothermophilus [Tanaka 1991]
- mannose, ribose, arabinose, mannitol or sorbitol are not acceptors; Geobacillus stearothermophilus, Weizmannia coagulans, Bacillus licheniformis, Niallia circulans, Paenibacillus macerans, Alkalihalobacillus alcalophilus, Thermoactinomyces vulgaris, Salimicrobium halophilum, Bacillus licheniformis B-4025, Paenibacillus macerans BIO-2m, Thermoactinomyces vulgaris Tac-3554, Geobacillus stearothermophilus B-4006, Salimicrobium halophilum BIO-12H BIO-13H, Niallia circulans BIO-3m, Bacillus licheniformis BIO-9m, Alkalihalobacillus alcalophilus BA-4229, Weizmannia coagulans BIO-13m, Alkalihalobacillus alcalophilus B-3103 [Abelyan 2002]
- no activity with D-glucose; Alkalihalobacillus lehensis, Alkalihalobacillus lehensis MLB2 [Elbaz 2015]
- no activity with D-glucose as glycosyl donor; Geobacillus stearothermophilus, Paenibacillus macerans, Paenibacillus sp. [Tao 2019]
- no reaction with p-nitrophenyl-glucose and p-nitrophenyl-alpha-1,4-glucopyranosyl-D-glucose, heptakis(2,6-di-O-methyl)-beta cyclodextrin is not transformed; Niallia circulans, Niallia circulans E 192, Niallia circulans 8 [Bovetto 1992b]
- production of beta-cyclodextrin; Bacillus sp. (in: Bacteria) [Kuo 2009]
- production of beta-cyclodextrin from potato starch; Paenibacillus pabuli, Paenibacillus pabuli US132 [Jemli 2007]
- pullulan is no substrate; Thermococcus kodakarensis [Rashid 2002]
- reaction mechanism, a linear glucan chain binds to the substrate binding subsites of CGTase followed by bond cleavage to yield a covalent glycosyl-enzyme intermediate. The nature of the acceptor molecule in the second step of the reaction, to which the covalently bound oligosaccharide is transferred, determines the enzyme reaction specificity, schematic overview; Klebsiella pneumoniae, Bacillus sp. (in: Bacteria), Klebsiella pneumoniae M5a1 [Kelly 2009]
- reaction mechanism, a linear glucan chain binds to the substrate binding subsites of CGTase followed by bond cleavage to yield a covalent glycosyl-enzyme intermediate. The nature of the acceptor molecule in the second step of the reaction, to which the covalently bound oligosaccharide is transferred, determines the enzyme reaction specificity, schematic overview. The enzyme also shows high also shows hydrolytic activity on potato starch; Thermoanaerobacter sp. [Kelly 2009]
- reaction mechanism, a linear glucan chain binds to the substrate binding subsites of CGTase followed by bond cleavage to yield a covalent glycosyl-enzyme intermediate. The nature of the acceptor molecule in the second step of the reaction, to which the covalently bound oligosaccharide is transferred, determines the enzyme reaction specificity, schematic overview. The enzyme also shows high hydrolytic activity on potato starch; Thermoanaerobacterium thermosulfurigenes, Thermoanaerobacterium thermosulfurigenes EM1 [Kelly 2009]
- reaction mechanism, a linear glucan chain binds to the substrate binding subsites of CGTase followed by bond cleavage to yield a covalent glycosyl-enzyme intermediate. The nature of the acceptor molecule in the second step of the reaction, to which the covalently bound oligosaccharide is transferred, determines the enzyme reaction specificity, schematic overview. The enzyme also shows hydrolytic activity on potato starch; Thermococcus sp., Geobacillus stearothermophilus, Anaerobranca gottschalkii, Thermococcus sp. B1001, Geobacillus stearothermophilus NO2 [Kelly 2009]
- reaction mechanism, a linear glucan chain binds to the substrate binding subsites of CGTase followed by bond cleavage to yield a covalent glycosyl-enzyme intermediate. The nature of the acceptor molecule in the second step of the reaction, to which the covalently bound oligosaccharide is transferred, determines the enzyme reaction specificity, schematic overview. The enzyme from strain BC251 also shows hydrolytic activity on potato starch. Substrate binding structure of the strain BC251 enzyme, overview; Niallia circulans [Kelly 2009]
- reversible cyclization reaction with alpha-1,4-glucans, e.g. starch, the major final product of PFCGT cyclization is beta-cyclodextrin, and thus the enzyme is a beta-CGTase; Pyrococcus furiosus [Lee 2007]
- soluble potato starch, cellobiose, and cyclodextrins as substrates, cyclodextrin product spectrum of native and recombinant enzymes, overview; Paenibacillus sp. [Charoensakdi 2007]
- sorbitol, mannitol, xylulose, galactose, fructose, lactose, glycerol and arabinose are not acceptors; Bacillus autolyticus, Bacillus autolyticus 11149 [Tomita 1993]
- substrate is gelatinized soluble starch; Cytobacillus firmus [Savergave 2008]
- substrate is soluble starch, formation of beta-cyclodextrins; Bacillus sp. (in: Bacteria), Bacillus sp. (in: Bacteria) G1 [Lo 2009]
- substrates bind across the enzyme surface in a long groove formed by the domains A and B that can accommodate at least 7 glucose residues at the donor subsites and 3 at the acceptor subsites. Cyclodextrin glucanotransferases cleave the alpha-1,4-glycosidic bonds between the subsites -1 and +1 in alpha-glucans yielding a stable covalent glycosyl-intermediate bound at the donor subsites. The glycosyl-intermediate is then transferred to the 4-hydroxyl of its own non-reducing end forming a new alpha-1,4-glycosidic bond to yield a cyclic product; Brevibacillus brevis, Geobacillus stearothermophilus, Priestia megaterium, Klebsiella pneumoniae, Bacillus sp. (in: Bacteria), Bacillus licheniformis, Niallia circulans, Paenibacillus macerans, Thermoanaerobacterium thermosulfurigenes, Cytobacillus firmus, Thermoanaerobacter sp., Bacillus ohbensis, Paenibacillus illinoisensis, Paenibacillus sp., Alkalihalobacillus clausii, Anaerobranca gottschalkii, Evansella clarkii, Salipaludibacillus agaradhaerens, Paenibacillus campinasensis, Paenibacillus pabuli, Paenibacillus graminis, Paenibacillus pabuli US132, Alkalihalobacillus clausii E16, Bacillus sp. (in: Bacteria) KC201, Bacillus sp. (in: Bacteria) TS1-1, Paenibacillus graminis NC22.13, Evansella clarkii 7384, Paenibacillus campinasensis H69-3, Salipaludibacillus agaradhaerens LS-3C, Thermoanaerobacterium thermosulfurigenes EM1, Klebsiella pneumoniae M5a1, Bacillus sp. (in: Bacteria) BL-31, Paenibacillus illinoisensis ST-12 K, Bacillus sp. (in: Bacteria) B1018, Bacillus sp. (in: Bacteria) G1, Brevibacillus brevis CD162, Geobacillus stearothermophilus ET1 [Leemhuis 2010]
- substrates bind across the enzyme's surface in a long groove formed by the domains A and B that can accommodate at least 7 glucose residues at the donor subsites and 3 at the acceptor subsites. Cyclodextrin glucanotransferases cleave the alpha-1,4-glycosidic bonds between the subsites -1 and +1 in alpha-glucans yielding a stable covalent glycosyl-intermediate bound at the donor subsites. The glycosyl-intermediate is then transferred to the 4-hydroxyl of its own non-reducing end forming a new alpha-1,4-glycosidic bond to yield a cyclic product; Bacillus sp. (in: Bacteria), Bacillus sp. (in: Bacteria) KC201, Bacillus sp. (in: Bacteria) TS1-1, Bacillus sp. (in: Bacteria) BL-31, Bacillus sp. (in: Bacteria) B1018, Bacillus sp. (in: Bacteria) G1 [Leemhuis 2010]
- synthesis of 3-O-alpha-D-glucopyranosyl dopamine and 4-O-alpha-D-glucopyranosyl dopamine, and of 3-O-alpha-D-glucopyranosyl L-DOPA and 4-O-alpha-D-glucopyranosyl L-DOPA by reaction with cyclomaltohexaose catalyze by the CGTase using dopamine-HCl or imidazolium-HCl and glucose or maltose as substrates, maltodextrin chains attached to dopamine, overview. Determination of the reaction products by MALDI-TOF MS and NMR, molecular structure of the dopamine-glycosides, overview; Paenibacillus macerans [Yoon 2009]
- the enzyme from strain BL-31 is highly specific for the intermolecular transglycosylation of bioflavonoids, with high specificities for glycosyl acceptor bioflavonoids, including naringin, rutin, and hesperidin, and especially naringin; Bacillus sp. (in: Bacteria), Bacillus sp. (in: Bacteria) BL-31 [Go 2007]
- the enzyme performs formation of alpha-, beta- and gamma-cyclodextrin. Lys47 is important for the alpha-cyclization reaction. Enhancement of beta-cyclodextrin specificity might be due to weakening or removal of hydrogen-bonding interactions between the side chain of residue 47 and the bent intermediate specific for alpha-cyclodextrin formation; Paenibacillus macerans, Paenibacillus macerans JFB05-01 [Li 2009c]
- the enzyme preforms cyclization of different alpha-1,4-glucans, e.g. soluble potato starch, or amylopectin, and amylose, the enzyme forms preferably beta-cyclodextrins, the ratio of products is 27:68:5 for alpha, beta, and gamma cyclodextrins; Priestia megaterium [Pishtiyski 2008]
- the enzyme primarily catalyses the formation of cyclic alpha-1,4-linked cyclodextrins from starch. This enzyme also possesses unusually high hydrolytic activity as a side reaction, thought to be due to partial retention of ancestral enzyme function. Product formation, alpha-, beta-, and gamma-cyclodextrins, of wild-type and mutant enzymes, substrate-binding subsites of CGTase, and sugar binding structure, overview; Thermoanaerobacterium thermosulfurigenes, Thermoanaerobacterium thermosulfurigenes EM1 [Kelly 2008a]
- the enzyme produces alpha-, beta-, and gamma-cyclodextrins from starch; Priestia megaterium [Zhekova 2009]
- the enzyme produces alpha-, beta-, and gamma-cyclodextrins from starch, product ratios depend on the duration of the process. The enzyme also shows coupling activity and is able to degrade high concentrations of beta-cyclodextrin and to transform different types of cyclodextrins one into another. Native corn starch and soluble potato starch as substrates, product determination by thin layer chromatography; Priestia megaterium [Zhekova 2008]
- the enzyme produces cyclodextrins from starch, enzymes from strains 20RF and 8SB Bacillus strains form only two types of cyclodextrins, beta and gamma; Bacillus sp. (in: Bacteria) [Atanasova 2008]
- the enzyme shows alpha-cyclodextrin forming activity with soluble starch; Paenibacillus macerans, Paenibacillus macerans JFB05-01 [Li 2009b]
- the enzyme shows cyclization activity on different raw and hydrolyzed starches, hydrolyzed cornstarch gives the highest activity. The enzyme from strain 7b mainly forms beta-cyclodextrin, but also alpha- and gamma-cyclodextrins, from maltodextrin, influence of substrate concentration on CGTase activity, overview; Cytobacillus firmus, Cytobacillus firmus 7b [Moriwaki 2007]
- the main amino acid residues of cyclization activity are Lys47, Tyr89, Asn94, Phe183, Asn193, Leu194, Tyr195, Asp196, Phe259, Phe283, and Asp371; Paenibacillus pabuli, Paenibacillus pabuli US132 [Jemli 2008]
- the native enzyme does not convert king oyster mushroom powder and enoki mushroom powder, while recombinant enzyme converts king oyster mushroom powder and enoki mushroom powder to beta-cyclodextrin; Paenibacillus illinoisensis, Paenibacillus illinoisensis ZY-08 [Lee 2013]
- when the coupling reaction is measured utilizing beta-cyclodextrin as substrate, CGTase from Escherichia coli displays a 14fold greater catalytic activity as compared to CGTase from Bacillus macerans or CGTase from Bacillis subtilis. The coupling activity of CGTase from Escherichia coli is not significantly different from that of CGTase from Bacillus macerans or CGTase from Bacillus subtilis when alpha-cyclodextrin is used as the substrate; Bacillus subtilis, Escherichia coli, Paenibacillus macerans, Paenibacillus macerans IAM1243 [Jeang 2005]
- when using genistein plus D-glucose and sucrose as glycosyl donors, there is hardly detected any transglycosylation product; Paenibacillus macerans, Paenibacillus macerans CCTCC M203062 [Han 2017]
- 3-ketobutylidene-beta-2-chloro-4-nitrophenylmaltopentaoside + D-glucose -> 3-ketobutylidene-beta-2-chloro-4-nitrophenylmaltotetraoside + maltose (strain 1011, disproportionation); Bacillus sp. (in: Bacteria), Bacillus sp. (in: Bacteria) 1011, Bacillus sp. (in: Bacteria) 17-1, Bacillus sp. (in: Bacteria) B1018 [Nakamura 1994]
- 3-ketobutylidene-beta-2-chloro-4-nitrophenylmaltopentaoside + maltose -> 3-ketobutylidene-beta-2-chloro-4-nitrophenylmaltotetraoside + maltotriose (strain 1011, disproportionation); Bacillus sp. (in: Bacteria), Bacillus sp. (in: Bacteria) 1011, Bacillus sp. (in: Bacteria) 17-1, Bacillus sp. (in: Bacteria) B1018 [Nakamura 1994]
- 4,6-benzylidene-alpha-D-4-nitrophenylmaltoheptaose + D-glucose -> 4,6-benzylidene-maltopentaose + p-nitrophenyl-(alpha-1,4-glucopyranosyl)2-D-glucose (blocked p-nitrophenyl-(alpha-1,4-glucopyranosyl)6-D-glucose , weak cleavage); Niallia circulans [Bovetto 1992b]
- 4,6-O-ethylidene-4-nitrophenyl-alpha-D-maltoheptaoside + maltose -> ? (maltose as donor and acceptor, overview); Thermoanaerobacterium thermosulfurigenes, Thermoanaerobacterium thermosulfurigenes EM1 [Kelly 2008a]

Enzyme: EC 2.4.1.19: cyclomaltodextrin glucanotransferase.

References:
[DePinto 1968] DePinto, J.A.; Campbell, L.L. Purification and properties of the amylase of Bacillus macerans (1968), Biochemistry, 7, 114-120.
[Kato 1984] Kato, T.; Horikoshi, K. Immobilzed cyclomaltodextrin glucanotransferase of an alkalophilic Bacillus sp. No. 38-2 (1984), Biotechnol. Bioeng., 26, 595-598.
[Fujita 1990] Fujita, Y.; Tsubouchi, H.; Inagi, Y.; Tomita, K.; Ozaki, A.; Nakanishi, K. Purification and properties of cyclodextrin glycosyltransferase from Bacillus sp. AL-6 (1990), J. Ferment. Bioeng., 70, 150-154.
[Tanaka 1991] Tanaka, M.; Muto, N.; Yamamoto, I. Characterization of Bacillus stearothermophilus cyclodextrin glucanotransferase in ascorbic acid 2-O-alpha-glucoside formation (1991), Biochim. Biophys. Acta, 1078, 127-132.
[Bovetto 1992a] Bovetto, L.J.; Backer, D.P.; Villette, J.R.; Sicard, P.J.; Bouquelet, S.J.L. Cyclomaltodextrin glucanotransferase from Bacillus circulans E 192. I. Purification and characterization of the enzyme (1992), Biotechnol. Appl. Biochem., 15, 48-58.
[Bovetto 1992b] Bovetto, L.J.; Villette, J.R.; Fontaine, I.F.; Sicard, P.J.; Bouquelet, S.J.L. Cyclomaltodextrin glucanotransferase from Bacillus circulans E 192. II. Action Patterns (1992), Biotechnol. Appl. Biochem., 15, 59-68.
[Tomita 1993] Tomita, K.; Kaneda, M.; Kawamura, K.; Nakanishi, K. Purification and properties of a cyclodextrin glucanotransferase from Bacillus autolyticus 11149 and selective formation of beta-cyclodextrin (1993), J. Ferment. Bioeng., 75, 89-92.
[Nakamura 1994] Nakamura, A.; Haga, K.; Yamane, K. Four aromatic residues in the active center of cyclodextrin glucanotransferase from alkalophilic Bacillus sp. 1011: effects of replacements on substrate binding and cyclization characteristics (1994), Biochemistry, 33, 9929-9936.
[Park 1998] Park, D.C.; Kim, T.K.; Lee, Y.H. Characteristics of transglycosylation reaction of cyclodextrin glucanotransferase in the heterogeneous enzyme reaction system using extrusion starch as a glucosyl donor (1998), Enzyme Microb. Technol., 22, 217-222.
[Abelyan 2002] Abelyan, V.A.; Balayan, A.M.; Manukyan, L.S.; Afyan, K.B.; Meliksetyan, V.S.; Andreasyan, N.A.; Markosyan, A.A. Characteristics of cyclodextrin production using cyclodextrin glucanotransferases from various groups of microorganisms (2002), Appl. Biochem. Microbiol., 38, 616-624.
[Rashid 2002] Rashid, N.; Cornista, J.; Ezaki, S.; Fukui, T.; Atomi, H.; Imanaka, T. Characterization of an archaeal cyclodextrin glucanotransferase with a novel C-terminal domain (2002), J. Bacteriol., 184, 777-784.
[Thiemann 2004] Thiemann, V.; Donges, C.; Prowe, S.G.; Sterner, R.; Antranikian, G. Characterisation of a thermoalkali-stable cyclodextrin glycosyltransferase from the anaerobic thermoalkaliphilic bacterium Anaerobranca gottschalkii (2004), Arch. Microbiol., 182, 226-235.
[Jeang 2005] Jeang, C.L.; Lin, D.G.; Hsieh, S.H. Characterization of cyclodextrin glycosyltransferase of the same gene expressed from Bacillus macerans, Bacillus subtilis, and Escherichia coli (2005), J. Agric. Food Chem., 53, 6301-6304.
[Alves-Prado 2007] Alves-Prado, H.F.; Gomes, E.; da Silva, R. Purification and characterization of a cyclomaltodextrin glucanotransferase from Paenibacillus campinasensis strain H69-3 (2007), Appl. Biochem. Biotechnol., 137-140, 41-55.
[Pishtiyski 2008] Pishtiyski, I.; Popova, V.; Zhekova, B. Characterization of cyclodextrin glucanotransferase produced by Bacillus megaterium (2008), Appl. Biochem. Biotechnol., 144, 263-272.
[Atanasova 2008] Atanasova, N.; Petrova, P.; Ivanova, V.; Yankov, D.; Vassileva, A.; Tonkova, A. Isolation of novel alkaliphilic Bacillus strains for cyclodextrin glucanotransferase production (2008), Appl. Biochem. Biotechnol., 149, 155-167.
[Jemli 2007] Jemli, S.; Ben Messaoud, E.; Ayadi-Zouari, D.; Naili, B.; Khemakhem, B.; Bejar, S. A beta-cyclodextrin glycosyltransferase from a newly isolated Paenibacillus pabuli US132 strain: purification, properties and potential use in bread-making (2007), Biochem. Eng. J., 34, 44-50.
[Kelly 2008a] Kelly, R.M.; Leemhuis, H.; Rozeboom, H.J.; van Oosterwijk, N.; Dijkstra, B.W.; Dijkhuizen, L. Elimination of competing hydrolysis and coupling side reactions of a cyclodextrin glucanotransferase by directed evolution (2008), Biochem. J., 413, 517-525.
[Jung 2007] Jung, S.; Kim, T.; Lee, K.; Lee, Y. Catalytic properties of beta -cyclodextrin glucanotransferase from alkalophilic Bacillus sp. BL-12 and intermolecular transglycosylation of stevioside (2007), Biotechnol. Bioprocess Eng., 12, 207-212.
[Lee 2007] Lee, M.H.; Yang, S.J.; Kim, J.W.; Lee, H.S.; Kim, J.W.; Park, K.H. Characterization of a thermostable cyclodextrin glucanotransferase from Pyrococcus furiosus DSM3638 (2007), Extremophiles, 11, 537-541.
[Shim 2007] Shim, J.H.; Seo, N.S.; Roh, S.A.; Kim, J.W.; Cha, H.; Park, K.H. Improved bread-baking process using Saccharomyces cerevisiae displayed with engineered cyclodextrin glucanotransferase (2007), J. Agric. Food Chem., 55, 4735-4740.
[Charoensakdi 2007] Charoensakdi, R.; Murakami, S.; Aoki, K.; Rimphanitchayakit, V.; Limpaseni, T. Cloning and expression of cyclodextrin glycosyltransferase gene from Paenibacillus sp. T16 isolated from hot spring soil in northern Thailand (2007), J. Biochem. Mol. Biol., 40, 333-340.
[Kelly 2008b] Kelly, R.M.; Leemhuis, H.; Gaetjen, L.; Dijkhuizen, L. Evolution toward small molecule inhibitor resistance affects native enzyme function and stability, generating acarbose-insensitive cyclodextrin glucanotransferase variants (2008), J. Biol. Chem., 283, 10727-10734.
[Jemli 2008] Jemli, S.; Ben Messaoud, E.; Ben Mabrouk, S.; Bejar, S. The cyclodextrin glycosyltransferase of Paenibacillus pabuli US132 strain: molecular characterization and overproduction of the recombinant enzyme (2008), J. Biomed. Biotechnol., 2008, 692573.
[Go 2007] Go, Y.H.; Kim, T.K.; Lee, K.W.; Lee, Y.H. Functional characteristics of cyclodextrin glucanotransferase from alkalophilic Bacillus sp. BL-31 highly specific for intermolecular transglycosylation of bioflavonoids (2007), J. Microbiol. Biotechnol., 17, 1550-1553.
[Son 2008] Son, Y.J.; Rha, C.S.; Park, Y.C.; Shin, S.Y.; Lee, Y.S.; Seo, J.H. Production of cyclodextrins in ultrafiltration membrane reactor containing cyclodextrin glycosyltransferase from Bacillus macerans (2008), J. Microbiol. Biotechnol., 18, 725-729.
[Moriwaki 2007] Moriwaki, C.; Costa, G.L.; Pazzetto, R.; Zanin, G.M.; Moraes, F.F.; Portilho, M.; Matioli, G. Production and characterization of a new cyclodextrin glycosyltransferase from Bacillus firmus isolated from Brazilian soil (2007), Process Biochem., 42, 1384-1390.
[Li 2009a] Li, Z.; Zhang, J.; Wang, M.; Gu, Z.; Du, G.; Li, J.; Wu, J.; Chen, J. Mutations at subsite -3 in cyclodextrin glycosyltransferase from Paenibacillus macerans enhancing alpha-cyclodextrin specificity (2009), Appl. Microbiol. Biotechnol., 83, 483-490.
[Kelly 2009] Kelly, R.M.; Dijkhuizen, L.; Leemhuis, H. The evolution of cyclodextrin glucanotransferase product specificity (2009), Appl. Microbiol. Biotechnol., 84, 119-133.
[Leemhuis 2010] Leemhuis, H.; Kelly, R.M.; Dijkhuizen, L. Engineering of cyclodextrin glucanotransferases and the impact for biotechnological applications (2010), Appl. Microbiol. Biotechnol., 85, 823-835.
[Savergave 2008] Savergave, L.; Dhule, S.; Jogdand, V.; Nene, S.; Gadre, R. Production and single step purification of cyclodextrin glycosyltransferase from alkalophilic Bacillus firmus by ion exchange chromatography (2008), Biochem. Eng. J., 39, 510-515.
[Moriwaki 2009] Moriwaki, C.; Ferreira, L.; Rodella, J.; Matioli, G. A novel cyclodextrin glycosyltransferase from Bacillus sphaericus strain 41: production, characterization and catalytic properties (2009), Biochem. Eng. J., 48, 124-131.
[Zhao 2008] Zhao, H.; Naito, H.; Ueda, Y.; Okada, K.; Sadagane, K.; Izumi, M.; Nakajima, S.; Baba, N. Cyclomaltodextrin glucanotransferase-catalyzed transglycosylation from dextrin to alkanol maltosides (2008), Biosci. Biotechnol. Biochem., 72, 3006-3010.
[Svensson 2009] Svensson, D.; Ulvenlund, S.; Adlercreutz, P. Efficient synthesis of a long carbohydrate chain alkyl glycoside catalyzed by cyclodextrin glycosyltransferase (CGTase) (2009), Biotechnol. Bioeng., 104, 854-861.
[Jaitak 2009] Jaitak, V.; Kaul, V.K.; Bandna, V.K.; Kumar, N.; Singh, B.; Savergave, L.S.; Jogdand, V.V.; Nene, S. Simple and efficient enzymatic transglycosylation of stevioside by beta-cyclodextrin glucanotransferase from Bacillus firmus (2009), Biotechnol. Lett., 31, 1415-1420.
[Kuo 2009] Kuo, C.C.; Lin, C.A.; Chen, J.Y.; Lin, M.T.; Duan, K.J. Production of cyclodextrin glucanotransferase from an alkalophilic Bacillus sp. by pH-stat fed-batch fermentation (2009), Biotechnol. Lett., 31, 1723-1727.
[Fiedorowicz 2009] Fiedorowicz, M.; Khachatryan, G.; Konieczna-Molenda, A.; Tomasik, P. Formation of cyclodextrins with cyclodextrin glucosyltransferase stimulated with polarized light (2009), Biotechnol. Prog., 25, 147-150.
[Lo 2009] Lo, P.; Tan, C.; Hassan, O.; Ahmad, A.; Mahadi, N.; Illias, R. Improvement of excretory overexpression for Bacillus sp. G1 cyclodextrin glucanotransferase (CGTase) in recombinant Escherichia coli through medium optimization (2009), Biotechnology, 8, 184-193.
[Yoon 2009] Yoon, S.H.; Bruce Fulton, D.; Robyt, J.F. Synthesis of dopamine and L-DOPA-alpha-glycosides by reaction with cyclomaltohexaose catalyzed by cyclomaltodextrin glucanyltransferase (2009), Carbohydr. Res., 344, 2349-2356.
[Costa 2009] Costa, H.; del Canto, S.; Ferrarotti, S.; de Jimenez Bonino, M.B. Structure-function relationship in cyclodextrin glycosyltransferase from Bacillus circulans DF 9R (2009), Carbohydr. Res., 344, 74-79.
[Gaston 2009] Gaston, J.; Szerman, N.; Costa, H.; Krymkiewicz, N.; Ferrarotti, S. Cyclodextrin glycosyltransferase from Bacillus circulans DF 9R: activity and kinetic studies (2009), Enzyme Microb. Technol., 45, 36-41.
[Zhekova 2008] Zhekova, B.; Pishtiyski, I.; Stanchev, V. Investigation on cyclodextrin production with cyclodextrin glucanotransferase from Bacillus megaterium (2008), Food Technol. Biotechnol., 46, 328-334.
[Li 2009b] Li, Z.F.; Li, B.; Liu, Z.G.; Wang, M.; Gu, Z.B.; Du, G.C.; Wu, J.; Chen, J. Calcium leads to further increase in glycine-enhanced extracellular secretion of recombinant alpha-cyclodextrin glycosyltransferase in Escherichia coli (2009), J. Agric. Food Chem., 57, 6231-6237.
[Li 2009c] Li, Z.F.; Zhang, J.Y.; Sun, Q.; Wang, M.; Gu, Z.B.; Du, G.C.; Wu, J.; Chen, J. Mutations of lysine 47 in cyclodextrin glycosyltransferase from Paenibacillus macerans enhance beta-cyclodextrin specificity (2009), J. Agric. Food Chem., 57, 8386-8391.
[Zhekova 2009] Zhekova, B.; Dobrev, G.; Stanchev, V.; Pishtiyski, I. Approaches for yield increase of ?-cyclodextrin formed by cyclodextrin glucanotransferase from Bacillus megaterium (2009), World J. Microbiol. Biotechnol., 25, 1043-1049.
[Bautista 2012] Bautista, V.; Esclapez, J.; Perez-Pomares, F.; Martinez-Espinosa, R.M.; Camacho, M.; Bonete, M.J. Cyclodextrin glycosyltransferase: a key enzyme in the assimilation of starch by the halophilic archaeon Haloferax mediterranei (2012), Extremophiles, 16, 147-159.
[Yue 2013] Yue, Y.; Liu, S.; Li, H.; Song, B.; Xie, T.; Sun, Y.; Chao, Y.; Qian, S. Crystallization and preliminary X-ray diffraction studies of Tyr167His mutant alpha-cyclodextrin glucanotransferase from Bacillus macerans (2013), Acta Crystallogr. Sect. F, 69, 1186-1189.
[Wang 2016] Wang, L.; Duan, X.; Wu, J. Enhancing the alpha-cyclodextrin specificity of cyclodextrin glycosyltransferase from Paenibacillus macerans by mutagenesis masking the subsite -7 (2016), Appl. Environ. Microbiol., 82, 2247-2255.
[Elbaz 2015] Elbaz, A.F.; Sobhi, A.; ElMekawy, A. Purification and characterization of cyclodextrin beta-glucanotransferase from novel alkalophilic bacilli (2015), Bioprocess Biosyst. Eng., 38, 767-776.
[Rostinawati 2015] Rostinawati, T.; Riani, C.; Elfahmi, E.; Sumirtapura, Y.; Retnoningrum, D. Y93F substitution of cyclodextrin glucanotransferase from Bacillus sp. A2-5a and its enzyme characterization (2015), Biotechnology, 14, 181-187.
[Schoeffer 2013] Schoeffer, J.d.a..N.; Klein, M.P.; Rodrigues, R.C.; Hertz, P.F. Continuous production of beta-cyclodextrin from starch by highly stable cyclodextrin glycosyltransferase immobilized on chitosan (2013), Carbohydr. Polym., 98, 1311-1316.
[Ara 2015] Ara, K.Z.; Lundemo, P.; Fridjonsson, O.H.; Hreggvidsson, G.O.; Adlercreutz, P.; Karlsson, E.N. A CGTase with high coupling activity using gamma-cyclodextrin isolated from a novel strain clustering under the genus Carboxydocella (2015), Glycobiology, 25, 514-523.
[Li 2013] Li, C.; Ban, X.; Gu, Z.; Li, Z. Calcium ion contribution to thermostability of cyclodextrin glycosyltransferase is closely related to calcium-binding site CaIII (2013), J. Agric. Food Chem., 61, 8836-8841.
[Huang 2014] Huang, M.; Li, C.; Gu, Z.; Cheng, L.; Hong, Y.; Li, Z. Mutations in cyclodextrin glycosyltransferase from Bacillus circulans enhance beta-cyclization activity and beta-cyclodextrin production (2014), J. Agric. Food Chem., 62, 11209-11214.
[Xie 2014] Xie, T.; Hou, Y.; Li, D.; Yue, Y.; Qian, S.; Chao, Y. Structural basis of a mutant Y195I alpha-cyclodextrin glycosyltransferase with switched product specificity from alpha-cyclodextrin to beta-/gamma-cyclodextrin (2014), J. Biotechnol., 182-183, 92-96.
[Chen 2015] Chen, F.; Xie, T.; Yue, Y.; Qian, S.; Chao, Y.; Pei, J. Molecular dynamic analysis of mutant Y195I alpha-cyclodextrin glycosyltransferase with switched product specificity from alpha-cyclodextrin to beta-cyclodextrin (2015), J. Mol. Model., 21, 208.
[Song 2014] Song, B.; Yue, Y.; Xie, T.; Qian, S.; Chao, Y. Mutation of tyrosine167histidine at remote substrate binding subsite -6 in alpha-cyclodextrin glycosyltransferase enhancing alpha-cyclodextrin specificity by directed evolution (2014), Mol. Biotechnol., 56, 232-239.
[Lee 2013] Lee, Y.; Zhou, Y.; Park, D.; Chang, J.; Choi, Y. beta-Cyclodextrin production by the cyclodextrin glucanotransferase from Paenibacillus illinoisensis ZY-08: Cloning, purification, and properties (2013), World J. Microbiol. Biotechnol., 29, 865-873.
[Yu 2015] Yu, X.; Yang, J.; Li, B.; Yuan, H. High efficiency transformation of stevioside into a single mono-glycosylated product using a cyclodextrin glucanotransferase from Paenibacillus sp. CGMCC 5316 (2015), World J. Microbiol. Biotechnol., 31, 1983-1991.
[Shwetha 2017] Shwetha, V.; More, S.; Uday, M. Screening, optimization and production of a novel beta-cyclodextrinase by Bacillus flexus MSBC 2 (2017), Curr. Trends Biotechnol. Pharm., 11, 136-143 .
[de la Horra 2018] de la Horra, A.; Steffolani, E.; Barrera, G.; Ribotta, P.; Leon, A. The role of cyclodextrinase and glucose oxidase in obtaining gluten-free laminated baked products (2018), Eur. Food Res. Technol., 244, 1341-1351 .
[Li 2017a] Li, Y.; Liu, J.; Wang, Y.; Liu, B.; Xie, X.; Jia, R.; Li, C.; Li, Z. A two-stage temperature control strategy enhances extracellular secretion of recombinant alpha-cyclodextrin glucosyltransferase in Escherichia coli (2017), AMB Express, 7, 165 .
[Tao 2019] Tao, X.; Su, L.; Wu, J. Current studies on the enzymatic preparation 2-O-alpha-D-glucopyranosyl-L-ascorbic acid with cyclodextrin glycosyltransferase (2019), Crit. Rev. Biotechnol., 39, 249-257 .
[Han 2017] Han, R.; Ge, B.; Jiang, M.; Xu, G.; Dong, J.; Ni, Y. High production of genistein diglucoside derivative using cyclodextrin glycosyltransferase from Paenibacillus macerans (2017), J. Ind. Microbiol. Biotechnol., 44, 1343-1354 .